MIBiG BGC0002283: sodorifen

Organism: Serratia plymuthica (NCBI taxon 82996)
Biosynthetic class: terpene
Locus: RBLL01000001.1, positions 4596723-4601294. Evidence linking the locus to the compound: Heterologous expression
Annotation: completeness unknown, quality questionable.

Compounds
sodorifen: SMILES C=C1[C@H](C)[C@@]2(C)C(C)=C(C)[C@](C)(C2C)[C@@H]1C; database ids npatlas:NPA031220

Genes, in cluster order
C8E17_4399 (RKS65044.1; 384 aa, - strand): hypothetical protein. predicted role: biosynthetic; domains Terpene_synth_C
C8E17_4400 (RKS65045.1; 325 aa, - strand): methyltransferase family protein. predicted role: biosynthetic, additional; domain order oMT
C8E17_4401 (RKS65046.1; 612 aa, - strand): 1-deoxy-D-xylulose-5-phosphate synthase. predicted role: biosynthetic, additional; domains DXP_synthase_N
C8E17_4402 (RKS65047.1; 176 aa, - strand): isopentenyl-diphosphate delta-isomerase

References: PMID 30732610